An enzyme

## Reaction
  dolichyl beta-D-mannosyl phosphate + alpha-D-Man-(1->2)-alpha-D-Man-(1->2)-alpha-D-Man-(1->3)-[alpha-D-Man-(1->2)-alpha-D-Man-(1->3)-[alpha-D-Man-(1->6)]-alpha-D-Man-(1->6)]-beta-D-Man-(1->4)-beta-D-GlcNAc-(1->4)-alpha-D-GlcNAc-diphosphodolichol = alpha-D-Man-(1->2)-alpha-D-Man-(1->2)-alpha-D-Man-(1->3)-[alpha-D-Man-(1->2)-alpha-D-Man-(1->3)-[alpha-D-Man-(1->2)-alpha-D-Man-(1->6)]-alpha-D-Man-(1->6)]-beta-D-Man-(1->4)-beta-D-GlcNAc-(1->4)-alpha-D-GlcNAc-diphosphodolichol + dolichyl phosphate

## Reactions in KEGG
  Dolichyl phosphate D-mannose + G10597 <=> Dolichyl phosphate + G00007 (R06261)

## Substrates
  dolichyl beta-D-mannosyl phosphate; alpha-D-Man-(1->2)-alpha-D-Man-(1->2)-alpha-D-Man-(1->3)-[alpha-D-Man-(1->2)-alpha-D-Man-(1->3)-[alpha-D-Man-(1->6)]-alpha-D-Man-(1->6)]-beta-D-Man-(1->4)-beta-D-GlcNAc-(1->4)-alpha-D-GlcNAc-diphosphodolichol

## Products
  alpha-D-Man-(1->2)-alpha-D-Man-(1->2)-alpha-D-Man-(1->3)-[alpha-D-Man-(1->2)-alpha-D-Man-(1->3)-[alpha-D-Man-(1->2)-alpha-D-Man-(1->6)]-alpha-D-Man-(1->6)]-beta-D-Man-(1->4)-beta-D-GlcNAc-(1->4)-alpha-D-GlcNAc-diphosphodolichol; dolichyl phosphate

## Pathways
  N-Glycan biosynthesis (map00510)
  Various types of N-glycan biosynthesis (map00513)
  Metabolic pathways (map01100)

This enzyme is dolichyl-P-Man:Man8GlcNAc2-PP-dolichol alpha-1,2-mannosyltransferase.
EC 2.4.1.261
Class: Transferases > Glycosyltransferases > Hexosyltransferases
Systematic name: dolichyl beta-D-mannosyl-phosphate:alpha-D-Man-(1->2)-alpha-D-Man-(1->2)-alpha-D-Man-(1->3)-[alpha-D-Man-(1->2)-alpha-D-Man-(1->3)-[alpha-D-Man-(1->6)]-alpha-D-Man-(1->6)]-beta-D-Man-(1->4)-beta-D-GlcNAc-(1->4)-alpha-D-GlcNAc-diphosphodolichol 2-alpha-D-mannosyltransferase (configuration-inverting)
Also called: ALG9; ALG9 alpha1,2 mannosyltransferase; dolichylphosphomannose-dependent ALG9 mannosyltransferase; ALG9 mannosyltransferase; Dol-P-Man:Man8GlcNAc2-PP-Dol alpha-1,2-mannosyltransferase; dolichyl beta-D-mannosyl phosphate:D-Man-alpha-(1->2)-D-Man-alpha-(1->2)-D-Man-alpha-(1->3)-[D-Man-alpha-(1->2)-D-Man-alpha-(1->3)-[D-Man-alpha-(1->6)]-D-Man-alpha-(1->6)]-D-Man-beta-(1->4)-D-GlcNAc-beta-(1->4)-D-GlcNAc-diphosphodolichol 2-alpha-D-mannosyltransferase

## Comment
  The formation of N-glycosidic linkages of glycoproteins involves the ordered assembly of the common Glc3Man9GlcNAc2 core-oligosaccharide on the lipid carrier dolichyl diphosphate. Early mannosylation steps occur on the cytoplasmic side of the endoplasmic reticulum with GDP-Man as donor, the final reactions from Man5GlcNAc2-PP-Dol to Man9Glc-NAc2-PP-Dol on the lumenal side use dolichyl beta-D-mannosyl phosphate. ALG9 mannosyltransferase catalyses the addition of two different alpha-1,2-mannose residues: the addition of alpha-1,2-mannose to Man6GlcNAc2-PP-Dol (EC 2.4.1.259) and the addition of alpha-1,2-mannose to Man8GlcNAc2-PP-Dol (EC 2.4.1.261).

## Orthologs
  alpha-1,2-mannosyltransferase (ALG9, K03846): human ALG9; budding yeast ALG9; Arabidopsis EBS3

## History
  EC 2.4.1.261 created 1976 as EC 2.4.1.130, part transferred 2011 to EC 2.4.1.261, modified 2012

## References
  Vleugels W et al. Quality control of glycoproteins bearing truncated glycans in an ALG9-defective (CDG-IL) patient. Glycobiology 19:910-7 (2009) PMID:19451548
  Frank CG and Aebi M. ALG9 mannosyltransferase is involved in two different steps of lipid-linked oligosaccharide biosynthesis. Glycobiology 15:1156-63 (2005) PMID:15987956
